p-hydroxybenzoate biosynthesis
Organism: Saccharomyces cerevisiae S288C
Type: Gene Ontology causal activity model
Gene products: ARO8, ARO9, HFD1

Activities:
1. , enabled by ARO8 [PMID 27693056]; ARO9 [PMID 27693056]
   L-tyrosine zwitterion => ammonia + 3-(4-hydroxyphenyl)pyruvate [GO_REF:0000123]
   occurs in: cytosol [GO_REF:0000123]
   part of: biosynthetic process [GO_REF:0000123]

2. 
   hydron + 3-(4-hydroxyphenyl)pyruvate + NADH(2-) => (R)-3-(4-hydroxyphenyl)lactate + NAD(1-) [GO_REF:0000123]
   occurs in: cytosol [GO_REF:0000123]
   part of: biosynthetic process [GO_REF:0000123]

3. 
   (R)-3-(4-hydroxyphenyl)lactate => trans-4-coumarate + water [GO_REF:0000123]
   occurs in: cytosol [GO_REF:0000123]
   part of: biosynthetic process [GO_REF:0000123]

4. 4-coumarate-CoA ligase activity
   trans-4-coumarate + ATP(4-) + coenzyme A(4-) => 4-coumaroyl-CoA + diphosphoric acid + adenosine 5'-monophosphate(2-) [GO_REF:0000123]
   occurs in: cytosol [GO_REF:0000123]
   part of: biosynthetic process [GO_REF:0000123]

5. 
   water + 4-coumaroyl-CoA + coenzyme A(4-) + NAD(1-) => hydron + acetyl-CoA(4-) + 4-hydroxybenzoyl-CoA(4-) + NADH(2-) [GO_REF:0000123]
   occurs in: cytosol [GO_REF:0000123]
   part of: biosynthetic process [GO_REF:0000123]

6. , enabled by HFD1 [PMID  27693056]
   acetyl-CoA(4-) + 4-hydroxybenzoyl-CoA(4-) => 4-hydroxybenzoic acid [GO_REF:0000123]
   occurs in: cytosol [GO_REF:0000123]
   part of: biosynthetic process [GO_REF:0000123]

7. chorismate lyase activity
   chorismate(2-) => pyruvate + 4-hydroxybenzoic acid [GO_REF:0000123]
   occurs in: cytosol [GO_REF:0000123]
   part of: biosynthetic process [GO_REF:0000123]